propiconazole
Colinus virginianus, Comparative Toxicogenomics Database, MeSH C045950

Propiconazole results in increased expression of protein:
- CYP1A, CYP1A1, CYP1A2, CYP2A1, CYP2C11, CYP4A1 (PMID 7986207)

Propiconazole results in decreased expression of protein:
- CYP2B1, CYP2B2 (PMID 7986207)

Interactions in context:
- Ketoconazole inhibits the reaction [propiconazole results in increased expression of and results in increased activity of CYP1A1 protein] (PMID 9972464)
- propiconazole results in increased expression of and results in increased activity of CYP1A1 protein (PMID 9972464)
